Eph receptor B1
KEGG ortholog K05110
Symbol: EPHB1, ELK, NET
EC: 2.7.10.1

[Pathways]
* Axon guidance (map04360)
* Axon regeneration (map04361)

[Functional classification]
* KEGG Orthology (KO) > Brite Hierarchies > Protein families: metabolism > Protein kinases
* Enzymes > 2. Transferases > 2.7  Transferring phosphorus-containing groups > 2.7.10  Protein-tyrosine kinases > 2.7.10.1  receptor protein-tyrosine kinase
* Protein kinases > Receptor tyrosine kinases (RTK) > EPH family [OT]

[Genes in model organisms]
* Homo sapiens (human): EPHB1
* Mus musculus (house mouse): Ephb1
* Drosophila melanogaster (fruit fly): Eph
* Caenorhabditis elegans (nematode): vab-1
* Rattus norvegicus (rat): Ephb1
* Danio rerio (zebrafish): ephb1

[Cross-references]
* GO: 0005003

[References]
* Stein E et al. Nck recruitment to Eph receptor, EphB1/ELK, couples ligand activation to c-Jun kinase. J Biol Chem 273:1303-8 (1998) PMID:9430661
* Pitulescu ME and Adams RH. Eph/ephrin molecules--a hub for signaling and endocytosis. Genes Dev 24:2480-92 (2010) doi:10.1101/gad.1973910
* Tang XX et al. cDNA cloning, molecular characterization, and chromosomal localization of NET(EPHT2), a human EPH-related receptor protein-tyrosine kinase gene preferentially expressed in brain. Genomics 29:426-37 (1995) PMID:8666391
